Organism: Homo sapiens
Category: Metabolic

Proteins
Cytochrome P450 3A4 (CYP3A4, P08684)

Compounds and other labels in the diagram
Liver

Summary
Metabolites of Avobenzone are predicted with biotransformer.

References
PMID 35536252, PMID 11181494, PMID 3460094, PMID 3267210

Pathway: Avobenzone Predicted Metabolism Pathway (SMP0174515, PW176190)